References for The Membrane-penitrating Cyclic Peptide (MpCP) Family (TC 1.D.269)
============================================================

Yunxiang, Y., Z. Zhou, G. Hai, R. Xinlu, Z. Yuting, M. Jianna, Z. Yi, H. Jian, T. Jinhui, Y. Wenjin, and H. Jinqi. (2025). Ai-driven de novo design of customizable membrane permeable cyclic peptides. J Comput Aided Mol Des 39: 63.